tricetin methylation

Organisms with evidence: Oryza sativa Japonica Group, Triticum aestivum
Source: MetaCyc

Identifier: PWY-6631
Pathway class: Flavonol Biosynthesis
Expected taxonomic range: Magnoliopsida
Expected taxonomic range: Triticum

Reaction steps:
1. S-adenosyl-L-methionine + tricetin => H+ + selgin + S-adenosyl-L-homocysteine (EC 2.1.1.169; RXN-11582)
   enzyme: tricetin 3'-O-methyltransferase [Oryza sativa], encoded by ROMT-9 (Os08g0157500)
   enzyme: flavonoid O-methyltransferase [Triticum aestivum], encoded by OMT2 (Q38J50)
2. S-adenosyl-L-methionine + selgin => H+ + S-adenosyl-L-homocysteine + tricin (EC 2.1.1.169; RXN-11583)
   enzyme: flavonoid O-methyltransferase [Triticum aestivum], encoded by OMT2 (Q38J50)

Genes (2): ROMT-9, OMT2
